Kinetic measurements of one enzymatic reaction
Cochlearia officinalis: tropinone reductase I (EC 1.1.1.206), TR (A7DY56). Source: The functional divergence of short-chain dehydrogenases involved in tropinone reduction (PMID 18221363).
  - forward direction; rate law Michaelis-Menten; recombinant; pH 6.4, 30 °C; Km(8-Thiabicyclo[3.2.1]octan-3-one) 4.2e-05 ± 2e-08 M, concentration(unknown compound) 0.001 to 0.05 mg/ml, Vmax 1.5e-06 ± 1.23e-07 katal g^-1, kcat/Km(8-Thiabicyclo[3.2.1]octan-3-one) 1096 M^-1 s^-1, concentration(8-Thiabicyclo[3.2.1]octan-3-one) 1e-05 to 0.025 M, concentration(NADPH) 0.0002 M

Reaction: H+ + NADPH + 8-Thiabicyclo[3.2.1]octan-3-one <-> NADP+ + 8-Thiabicyclo[3.2.1]octan-3-ol (SABIO-RK)